Possible Homo sapiens genes, matched automatically to the figure's text: IL17RC, TRAF6, TRAF3, LAP, GSK3B, MYD88, IRF3

Caption: The IL-17R complex is composed of IL-17RA and IL-17RC. Both subunits encode SEFIR domains , but a sequence similar to the TIR BB-loop is found only on IL-17RA, termed a TIR-like loop (TILL) . IL-17RA engages the SEFIR-containing ACT1 adaptor to mediate a variety of downstream events . Specifically, ACT1 is required for recruitment of TRAF6 (and possibly TRAF3), which is an essential upstream activator of the classical NF-κB pathway. It is not clear whether TRAF6 is also required for MAPK activation. Act1-/- cells fail to upregulate C/EBPβ (LAP and LAP* splice variants) and C/EBPδ as well, another event that might be downstream of NF-κB , . ACT1, but not TRAF6, is required for IL-17A-induced stabilization of several target mRNAs, particularly those encoding chemokines and cytokines . Interestingly, ERK might also be controlled, at least indirectly, by ACT1-independent pathways, as Act1-/- cells show strong upregulation of ERK phosphorylation 24 hours after IL-17A stimulation . ERK mediates rapid phosphorylation of C/EBPβ on Thr-188 . A second functional domain on IL-17RA is located in the C-terminal region, and is not required for efficient activation of NF-κB or the MAPK pathways. However, deletion of this domain results in impaired alternative translation of C/EBPβ from the LAP isoform to the LAP* isoform , and hence was termed the ”C/EBPβ-activation domain” (CBAD). The CBAD is also required for IL-17A-mediated inducible phosphorylation of C/EBPβ on Thr-179, which is mediated by GSK3β . B. Comparison of IL-17R and TLR/IL-1R signalling. IL-17R and TLR/IL-1R signalling differ in functional receptor motifs (SEFIR/TILL versus TIR) and proximal adaptors (ACT1 versus MYD88 and TRIF), but converge on common pathways (NF-κB, C/EBP and MAPK). Hence these receptors activate similar, although not identical, panels of downstream genes.
Paper: Structure and signalling in the IL-17 receptor superfamily. Sarah L. Gaffen. Nat Rev Immunol. ;9(8):556. PMC2821718, F3
Pathway figure: Structure and signalling in the IL-17 receptor superfamily
